Reaction: GDP (MNXM1103285) + H(+) (MNXM1) + a 1,2-diacyl-sn-glycero-3-phospho-[alpha-D-mannopyranosyl-(1<->6)-D-myo-inositol] (MNXM728277) = GDP-alpha-D-mannose (MNXM1104188) + Phosphatidylinositol (MNXM730331)
Mass and charge balanced.
Compounds:
- GDP (MNXM1103285; chebi:58189), C10H12N5O11P2, charge -3, SMILES NC1=NC2=C(N=CN2[C@@H]2O[C@H](COP(=O)([O-])OP(=O)([O-])[O-])[C@@H](O)[C@H]2O)C(=O)N1
- H(+) (MNXM1; mnx:PROTON), H, charge 1, SMILES [H+]
- a 1,2-diacyl-sn-glycero-3-phospho-[alpha-D-mannopyranosyl-(1<->6)-D-myo-inositol] (MNXM728277; chebi:87673), C17H26O18P*2, charge -1, SMILES [*]C(=O)OC[C@H](COP(=O)([O-])O[C@H]1[C@H](O)[C@@H](O)[C@H](O)[C@@H](O)[C@H]1O[C@H]1O[C@H](CO)[C@@H](O)[C@H](O)[C@@H]1O)OC([*])=O
- GDP-alpha-D-mannose (MNXM1104188; chebi:57527), C16H23N5O16P2, charge -2, SMILES NC1=NC2=C(N=CN2[C@@H]2O[C@H](COP(=O)([O-])OP(=O)([O-])O[C@H]3O[C@H](CO)[C@@H](O)[C@H](O)[C@@H]3O)[C@@H](O)[C@H]2O)C(=O)N1
- Phosphatidylinositol (MNXM730331; seedM:cpd11715), C11H16O13P*2, charge -1, SMILES [*]C(=O)OC[C@@H](COP(=O)([O-])O[C@@H]1[C@H](O)[C@H](O)[C@@H](O)[C@H](O)[C@H]1O)OC([*])=O

The same reaction in each source database:
- ModelSEED: GDP-mannose + Phosphatidylinositol = GDP + 1-phosphatidyl-myo-inositol 2-mannose

Names: GDP mannose-phosphatidyl-myo-inositol alpha-mannosyltransferase; 2.4.1.57-RXN.c; GDP-mannose:1-phosphatidyl-1D-myo-inositol alpha-D-mannosyltransferase; GDPmannose:1-phosphatidyl-myo-inositol alpha-D-mannosyltransferase; guanosine diphosphomannose-phosphatidyl-inositol alpha-mannosyltransferase; phosphatidyl-myo-inositol alpha-mannosyltransferase; phosphatidylinositol alpha-mannosyltransferase
EC numbers: 2.4.1.57 (Transferred entry: 2.4.1.345)
Source identifiers: ModelSEED rxn17608
MetaNetX MNXR174144
